EEF2KMT: pathway-derived functional interactions
Reactome functional interaction network. Organism: Homo sapiens.

- EEF2KMT acts on [catalysis] EEF2.